Organism: Homo sapiens
Source: PhosphoSitePlus regulatory sites

Modified sites with a known effect (2):
- S879 phosphorylation: QKKIKKKsRTKGKSS | function: receptor desensitization, altered; receptor internalization, altered | note: induced by phorbol ester | PMID 17898803
- S885 phosphorylation: KSRTKGKsSFTSILT | function: receptor desensitization, altered; receptor internalization, altered | note: induced by phorbol ester | PMID 17898803

Protein: GRIK1 (glutamate ionotropic receptor kainate type subunit 1)
Protein type: Channel, ligand-gated; Membrane protein, integral; Membrane protein, multi-pass
UniProt: P39086-2
